Organism: Homo sapiens

Complexes listed under this subunit:
KLRB1 x4, [this subunit] x2 [PDB; PDB:5mgt]
[this subunit] x2 [PDB; PDB:4qkh, PDB:4qki, PDB:4wco]

Subunit: CLEC2D